Regulon: MetJ regulon
Species: Shewanella frigidimarina NCIMB 400
Database: RegPrecise 3
Biological process: Methionine biosynthesis; Methionine metabolism
Effector: S-adenosylmethionine
Regulator family: MetJ
Regulator locus tag: Sfri_3552
Regulog: MetJ - Shewanellaceae
Regulator type: Transcription factor
Regulation mode: repressor
Size: 11 genes in 10 operons
Method: comparative genomics reconstruction; positions are relative to the first gene's start codon

Regulated operons:
- metT. Sites: AGAAGTCT-(0)-AGACGTCT at -187 (score 7.2); AGACGTCT-(0)-AGATTGAC at -179 (score 5.6). Genes: metT (Sfri_0570): Methionine transporter MetT, NhaC antiporter family.
- metA. Sites: AGACGTGT-(0)-AGACTTCT at -284 (score 6.4); AGACTTCT-(0)-AGCCATCC at -276 (score 6.3). Genes: metA (Sfri_1336): Homoserine O-succinyltransferase (EC 2.3.1.46).
- metB-metL. Sites: AGACGTCT-(0)-AAACGTCT at -102 (score 7.3); GGACGTCT-(0)-AGACATCT at -49 (score 7.1). Genes: metB (Sfri_3551): Cystathionine gamma-synthase (EC 2.5.1.48); metL (Sfri_3550): Aspartokinase (EC 2.7.2.4) / Homoserine dehydrogenase (EC 1.1.1.3).
- metK. Site: AGACGTCT-(0)-AGACGTAT at -47 (score 7.3). Genes: metK (Sfri_0646): S-adenosylmethionine synthetase (EC 2.5.1.6).
- metY. Site: AGACTTCT-(0)-AGATGGCT at -75 (score 6.3). Genes: metY (Sfri_3160): O-acetylhomoserine sulfhydrylase (EC 2.5.1.49) / O-succinylhomoserine sulfhydrylase (EC 2.5.1.48).
- metR. Sites: AGGCGTCT-(0)-GGACGTCT at -97 (score 6.7); GGACGTCT-(0)-AGAAGTTT at -89 (score 6.4). Genes: metR (Sfri_0826): Homocysteine-responsive transcriptional regulator of methionine metabolism, LysR family.
- metH. Sites: GGACGTCT-(0)-ATACGTTT at -229 (score 6.3); ATACGTTT-(0)-ATATGTCT at -221 (score 5.7). Genes: metH (Sfri_0872): 5-methyltetrahydrofolate--homocysteine methyltransferase (EC 2.1.1.13).
- metJ. Sites: AGATGTCT-(0)-AGACGTCC at -176 (score 7.1); AGACGTCC-(0)-AAATTTAC at -168 (score 5.6); AGACGTTT-(0)-AGACGTCT at -123 (score 7.3); AGACGTCT-(0)-AAACATCA at -115 (score 6.5); AAACATCA-(0)-AGAAATCT at -107 (score 5.7). Genes: metJ (Sfri_3552): S-adenosylmethionine-responsive transcriptional repressor MetJ.
- metF. Sites: GGACATAT-(0)-AGACGTCC at -102 (score 6.4); AGACGTCC-(0)-AAACGGCT at -94 (score 6.5). Genes: metF (Sfri_3547): 5,10-methylenetetrahydrofolate reductase (EC 1.5.1.20).
- msrA. Site: AGCCATCT-(0)-AGACTTCT at -39 (score 6.5). Genes: msrA (Sfri_1933): Peptide methionine sulfoxide reductase MsrA (EC 1.8.4.11).
